Regulon: SdaR regulon
Organism: Pseudomonas fluorescens Pf-5
Source: RegPrecise 3
Regulator type: Transcription factor
Size: 3 genes in 2 operons
Method: comparative genomics reconstruction; positions are relative to the first gene's start codon
Biological process: Glucarate utilization; Galactarate utilization
Regulator family: GntR/Others
Regulator locus tag: PFL_2433
Regulog: SdaR - Pseudomonadaceae

Regulated operons:
Operon COG579-sdaP
  Site: AGTTAGTCTGACAACCT at -61 (score 5.2)
  COG579 (PFL_2432): 2-hydroxyglutarate dehydrogenase
  sdaP (PFL_2431): Predicted glucarate/galactarate transporter, MFS superfamily
Operon sdaR
  Site: CTATTGTCTGACAACCT at -40 (score 4.9)
  sdaR (PFL_2433): Predicted regulator of D-glucarate/D-galactarate utilization, GntR family
